DEFA6 (Homo sapiens): relations recorded in Comparative Toxicogenomics Database
This database curates links between chemicals and genes. Its gene-to-gene pairs are inferred by rule, often only because both genes are linked to the same chemical, so the cited papers may not show a direct effect.

DEFA6 is affected by CGP 52608 [PMID 28238834]; all-trans-retinoic acid [PMID 33167477]; benzo[a]pyrene [PMID 27901495]; carbamazepine [PMID 25979313].
DEFA6 is in a complex with RORA.